Possible Homo sapiens genes, matched automatically to the figure's text: MGMT, POR, COCH, CHIA

Caption: The Chl branch.The first step of the Chl branch is the insertion of Mg2+ into Proto IX. As Proto IX is also a substrate for heme biosynthesis, the pathway is branched into the synthesis of Chl a or heme at this step. In the Chl branch, Mg-Proto IX is sequentially modified by methylation, formation of the fifth isocyclic ring and reduction of a side chain of the tetrapyrrole ring. The D ring of protochlorophyllide (Pchlide) is reduced stereospecifically to form chlorophyllide (Chlide) a. The resulting movovinyl Chlide a is esterified with a long chain polyisoprenol (geranylgeraniol or phytol) to synthesize Chl a. Phytol is provided from geranylgeranyl pyrophosphate, which is produced via isopentenyl pyrophosphate in the non-mevalonate 2-C-methyl-D-erythritol-4-phosphate pathway in plastids.
Paper: Tetrapyrrole Metabolism in Arabidopsis thaliana. Ryouichi Tanaka, et al. Arabidopsis Book. 2011;9:e0145. PMC3268503, F6
Pathway figure: The Chl branch.The first step of the Chl branch is the insertion of Mg2+ into Proto IX
